Organism: Homo sapiens
Source: UniProt family, family

Members (4):
- KLC1, KLC2, KLC3, KLC4

Category: Kinesin light chain